Increase, Body volume of female adults leads to Increase, developmental abnormalities
Key event relationship 2741, AOP-Wiki
Upstream event: Increase, Body volume of female adults
Downstream event: Increase, developmental abnormalities

Part of:
- Alcohol dehydrogenase leading to reproductive dysfunction (AOP 465)